Regulon: YdeF regulon
Species: Paenibacillus sp. JDR-2
Database: RegPrecise 3
Biological process: Metabolite transport
Regulator family: GntR/MocR
Regulator locus tag: Pjdr2_3196
Regulog: YdeF - Bacillales
Regulator type: Transcription factor
Size: 1 genes in 1 operons
Method: comparative genomics reconstruction; positions are relative to the first gene's start codon

Regulated operons:
- PF01593. Site: ATATTGTTT-(3)-ATACAATTA at -109 (score 8.4). Genes: PF01593 (Pjdr2_3197): amine oxidase.
